MNXR136540: rbs_566

Reaction: tigyl-CoA + H2O = (2S,3S)-3-hydroxy-2-methylbutanoyl-CoA
Not balanced or not checked.
Compounds:
- tigyl-CoA (MNXM13044; seedM:cpd16123)
- H2O (WATER; mnx:WATER), H2O, charge 0, SMILES [H]O[H]
- (2S,3S)-3-hydroxy-2-methylbutanoyl-CoA (MNXM1364015; chebi:57312), C26H40N7O18P3S, charge -4, SMILES C[C@H](O)[C@H](C)C(=O)SCCNC(=O)CCNC(=O)[C@H](O)C(C)(C)COP(=O)([O-])OP(=O)([O-])OC[C@H]1O[C@@H](N2C=NC3=C2N=CN=C3N)[C@H](O)[C@@H]1OP(=O)([O-])[O-]

The same reaction in each source database:
- ModelSEED rxn11185 (rbs_566): H2O + tigyl-CoA = 2-methyl-3-hydroxy-butyryl-CoA
